Causal activity model. Organism: Danio rerio.

1. activity of col14a1a [mutant phenotype: PMID 30031067]
   is causally upstream of or within step 2 (basement membrane assembly) [mutant phenotype: PMID 30031067]
2. basement membrane assembly
   occurs in: basal regeneration epithelium [PMID 30031067]
   part of: fin regeneration [PMID 30031067]

Gene products: col14a1a

Model: ZDB-180722-23 enabled by col14a1a Drer